6-((3-chloro)anilino)-2-(isopropyl-2-hydroxyethylamino)-9-isopropylpurine
Mus musculus, Comparative Toxicogenomics Database, MeSH C471843

6-((3-chloro)anilino)-2-(isopropyl-2-hydroxyethylamino)-9-isopropylpurine results in decreased activity of protein:
- Cdk2 (PMID 15026556)
